Disease: Choroid plexus papilloma
KEGG disease H01007
Category: Nervous system disease

Choroid plexus tumors (CPTs) are rare intraventricular papillary neoplasms of neuroectodermal origin, accounting for less than 1% of all intracranial tumors and 2-4% of pediatric brain tumors. CPTs are categorized by three distinct histologies; choroid plexus papilloma, atypical choroid plexus papilloma, and the malignant choroid plexus carcinoma. Choroid plexus papillomas outnumber choroid plexus carcinomas and are composed of a single layer of cuboidal-to-columnar cells, resting on a basement membrane overlying papillary and vascularized connective tissue.

Genes:
- p53 (tumor protein p53)

Pathways:
- MAPK signaling pathway (hsa04010)
- Cell cycle (hsa04110)
- p53 signaling pathway (hsa04115)
- Apoptosis (hsa04210)
- Wnt signaling pathway (hsa04310)
- Neurotrophin signaling pathway (hsa04722)

Classification:
- Human diseases in ICD-11 classification > 02 Neoplasms > Neoplasms of central nervous system or related structures > 2A00  Primary neoplasms of brain

Cross-references:
- ICD-11: 2A00.22
- MeSH: D020288
- OMIM: 260500

References:
- Tomita T et al. Choroid plexus papillomas of neonates, infants and children. Pediatr Neurosci 14:23-30 (1988) PMID:3217283
- Gozali AE et al. Choroid plexus tumors; management, outcome, and association with the Li-Fraumeni syndrome: the Children's Hospital Los Angeles (CHLA) experience, 1991-2010. Pediatr Blood Cancer 58:905-9 (2012) doi:10.1002/pbc.23349
- Ogiwara H et al. Choroid plexus tumors in pediatric patients. Br J Neurosurg 26:32-7 (2012) doi:10.3109/02688697.2011.601820
- Rickert CH and Paulus W. Tumors of the choroid plexus.
- Imai M et al. Choroid plexus papilloma originating from the cerebrum parenchyma. Surg Neurol Int 2:151 (2011) doi:10.4103/2152-7806.86228
